Kinetic measurements of one enzymatic reaction
Homo sapiens: xanthine oxidase (EC 1.17.3.2), XDH (P47989). Source: Xanthine oxidase from human liver: purification and characterization (PMID 3010873).
  forward direction; tissue liver; rate law Michaelis-Menten; pH 6.8, 37 °C; concentration(2-Hydroxypurine) 0 to 5e-05 M, Km(2-Hydroxypurine) 2e-06 ± 3e-07 M, Vmax 1.5e-05 ± 8.333e-07 mol s^-1 g^-1

Reaction: H2O + O2 + 2-Hydroxypurine <-> H2O2 + 2-Hydroxy-7,9-dihydropurin-8-one (SABIO-RK)